VWA3A (Homo sapiens): relations recorded in Comparative Toxicogenomics Database
This database curates links between chemicals and genes. Its gene-to-gene pairs are inferred by rule, often only because both genes are linked to the same chemical, so the cited papers may not show a direct effect.

VWA3A has its expression controlled by PPARA [PMID 19710929].
VWA3A is affected by (+)-catechin [PMID 24763279]; Aflatoxin B2 alpha [PMID 30157460]; Licochalcone B [PMID 33647349]; aristolochic acid A [PMID 33212167]; benzo[a]pyrene [PMID 27901495]; caffeine [PMID 35688186]; copper(II) sulfate [PMID 19549813]; hydroquinone O-beta-D-glucopyranoside [PMID 17103032]; pirinixic acid [PMID 19710929]; sodium arsenite [PMID 29319823].